NFKB1, RELA complex + acetyl

Organism: Homo sapiens
Modifications: Acetyl on RELA

Subunits:
Nuclear factor NF-kappa-B p105 subunit (NFKB1, UniProt P19838). NF-kappa-B is a pleiotropic transcription factor present in almost all cell types and is the endpoint of a series of signal transduction events that are initiated by a vast array of stimuli related to many biological processes such as inflammation, immunity, differentiation, cell growth, tumorigenesis and apoptosis. NF-kappa-B is a homo- or heterodimeric complex formed by the Rel-like domain-containing proteins RELA/p65, RELB, NFKB1/p105, NFKB1/p50, REL and NFKB2/p52 and the heterodimeric p65-p50 complex appears to be most abundant one. The dimers bind at kappa-B sites in the DNA of their target genes and the individual dimers have distinct preferences for different kappa-B sites that they can bind with distinguishable affinity and specificity. Different dimer combinations act as transcriptional activators or repressors, respectively. NF-kappa-B is controlled by various mechanisms of post-translational modification and subcellular compartmentalization as well as by interactions with other cofactors or corepressors. NF-kappa-B complexes are held in the cytoplasm in an inactive state complexed with members of the NF-kappa-B inhibitor (I-kappa-B) family. In a conventional activation pathway, I-kappa-B is phosphorylated by I-kappa-B kinases (IKKs) in response to different activators, subsequently degraded thus liberating the active NF-kappa-B complex which translocates to the nucleus. NF-kappa-B heterodimeric p65-p50 and RelB-p50 complexes are transcriptional activators. The NF-kappa-B p50-p50 homodimer is a transcriptional repressor, but can act as a transcriptional activator when associated with BCL3. NFKB1 appears to have dual functions such as cytoplasmic retention of attached NF-kappa-B proteins by p105 and generation of p50 by a cotranslational processing. The proteasome-mediated process ensures the production of both p50 and p105 and preserves their independent function, although processing of NFKB1/p105 also appears to occur post-translationally. p50 binds to the kappa-B consensus sequence 5'-GGRNNYYCC-3', located in the enhancer region of genes involved in immune response and acute phase reactions. In a complex with MAP3K8, NFKB1/p105 represses MAP3K8-induced MAPK signaling; active MAP3K8 is released by proteasome-dependent degradation of NFKB1/p105.
Transcription factor p65 (RELA, UniProt Q04206). NF-kappa-B is a pleiotropic transcription factor present in almost all cell types and is the endpoint of a series of signal transduction events that are initiated by a vast array of stimuli related to many biological processes such as inflammation, immunity, differentiation, cell growth, tumorigenesis and apoptosis. NF-kappa-B is a homo- or heterodimeric complex formed by the Rel-like domain-containing proteins RELA/p65, RELB, NFKB1/p105, NFKB1/p50, REL and NFKB2/p52 and the heterodimeric p65-p50 complex appears to be most abundant one. The dimers bind at kappa-B sites in the DNA of their target genes and the individual dimers have distinct preferences for different kappa-B sites that they can bind with distinguishable affinity and specificity. Different dimer combinations act as transcriptional activators or repressors, respectively. NF-kappa-B is controlled by various mechanisms of post-translational modification and subcellular compartmentalization as well as by interactions with other cofactors or corepressors. NF-kappa-B complexes are held in the cytoplasm in an inactive state complexed with members of the NF-kappa-B inhibitor (I-kappa-B) family. In a conventional activation pathway, I-kappa-B is phosphorylated by I-kappa-B kinases (IKKs) in response to different activators, subsequently degraded thus liberating the active NF-kappa-B complex which translocates to the nucleus. NF-kappa-B heterodimeric p65-p50 and p65-c-Rel complexes are transcriptional activators. The NF-kappa-B p65-p65 complex appears to be involved in invasin-mediated activation of IL-8 expression. The inhibitory effect of I-kappa-B upon NF-kappa-B the cytoplasm is exerted primarily through the interaction with p65. p65 shows a weak DNA-binding site which could contribute directly to DNA binding in the NF-kappa-B complex. Associates with chromatin at the NF-kappa-B promoter region via association with DDX1. Essential for cytokine gene expression in T-cells (PubMed:15790681).

Reactions it takes part in:
[p300, CREB complex:NFKB1, RELA complex + acetyl] + Histone deacetylase 3 => NFKB1, RELA Complex
[p300, CREB complex:NFKB1, RELA complex + acetyl] + Histone deacetylase 3 => RELA,NFKB1 Complex

Regulation:
NFKB1,RELA complex activates (+) [p300, CREB complex:NFKB1, RELA complex + acetyl]
NFKB1, RELA Complex activates (+) [p300, CREB complex:NFKB1, RELA complex + acetyl]